Pathway figure: Gdnf signaling pathways within the mammalian spermatogonial stem cell niche
Paper: Gdnf signaling pathways within the mammalian spermatogonial stem cell niche. Marie-Claude Hofmann. Mol Cell Endocrinol. ;288(1-2):95-103. PMC2491722, Figure 4
Text mining of the figure suggests these Homo sapiens genes: GDNF, RET, LYN, SRC

Caption: This model shows how GDNF can promote cell cycle progression via activation of Src kinase(s) and a PI3K/Akt pathway to increase N-myc gene expression. All 4 kinases depicted are inhibited by SU6656 and are involved in spermatogonial proliferation. p60-Src and c-Yes are necessary for the early response to GDNF, while the addition of Lyn and Fyn might be important for proliferation associated with differentiation. From Braydich-Stolle et al, Dev Biol, 2007 ().
